A pathway in Rattus norvegicus.

How the pathway is wired:
- Free FA -> Triglycerides
- Free FA -> Cholesterol Ester
- Cholesterol Ester -> (Apoe, Apoc1, Apoc3, Apoc2)
- Statin -| Hmgcr
- Dgat1 -> Phospholipid
- acetylCoA -> Cholesterol
- Cholesterol -> Cholic Acid
- Cholesterol -> Cholesterol Ester
- LDL is linked to Ldlr
- LDL is linked to Scarb1
- LDL -> IDL
- Ldlr -> Hmgcr
- Scarb1 -> Hmgcr
- IDL -> Cholesterol
- Cetp -> IDL
- Cetp -> HDL
- HDL -> VLDL
- VLDL -> IDL
- VLDL -> HDL
- Apoa4 -> HDL (with Apoa1)
- Cholesterol -> HDL

Also drawn, without a connecting line: Cyp7a1; Soat1; Mttp; Lrp1; Lipc; Lpl; Ptlp (Pltp); Lcat; Abca1

Members (19): Lipc, Lcat, Apoe, Lpl, Apoc1, Apoc3, Scarb1, Dgat1, Ldlr, Mttp, Apoa1, Apoc2, Hmgcr, Lrp1, Apoa4, Pltp, Abca1, Cyp7a1, Soat1

Compounds: Cholesterol, Cholic Acid, acetylCoA, Phospholipid, Cholesterol Ester, Triglycerides, LDL, HDL, Free FA, Statin

This is the pathway: Statin pathway
Rattus norvegicus pathway, WikiPathways WP145
Classified as: statin drug pathway; hepatocyte

What are statins? See Wikipedia at: http://en.wikipedia.org/wiki/Statin

More about this pathway and statins: https://www.pharmgkb.org/do/serve?objId=PA2031&objCls=Pathway

Diagram labels: Liver cell; Plasma; Tissues
References:
- Chen H et al. (2000) Direct effects of statins on cells primarily involved in atherosclerosis. Hypertens Res. PMID 10770267